Conceptual model of antagonistic pleiotropy linking RV susceptibility and gastrointestinal cancer protection
Early-life rotavirus infection susceptibility and later gastrointestinal cancer protection: Reverse antagonistic pleiotropy and potential vaccine benefits. Lúa Castelo-Martínez, et al. Curr Res Microb Sci. 2026;10(NA). PMC13280574, F7

Conceptual model of antagonistic pleiotropy linking RV susceptibility and gastrointestinal cancer protection. Our model proposes an example of antagonistic pleiotropy, in which genetic factors that predispose infants to more severe RV infection simultaneously provide long-term protection against gastrointestinal cancers. This dual effect illustrates how evolutionary pressures may sustain certain genetic variants in the population, despite their early-life disadvantages. Our findings indicate that susceptibility to RV infection in our cohort is influenced by specific genetic factors, with risk associated with genes such as BCAT1, A4GNT, CLDN4, CKAP2, PTCHD4, and PRKCH, and a protective effect linked to TANC1. Interestingly, these patients also exhibit a genetic profile, as reflected in PRS, that suggests protection against various gastrointestinal cancers, particularly gastric cancer [point 1]. Based on these observations, we propose that RV infection may induce epigenetic modifications, such as changes in DNA methylation, which could alter gene expression profiles in infected children [point 2]. These molecular changes may persist throughout childhood development and into adulthood, potentially establishing biological conditions that influence susceptibility to gastrointestinal system cancers [point 3]. RV infection and potentially exposure to live attenuated vaccines likely target tight junction proteins and other biological pathways. This interaction may disrupt epithelial barriers, offering a mechanistic explanation for the paradoxical effects: facilitating viral entry during infection while conferring long-term protection against gastrointestinal cancers [point 4]. Furthermore, the systemic immune response to RV, particularly through CD8+ T cells and IFN-γ, may play a dual role in both viral control and the mechanisms underlying cancer prevention [point 5]

Text mining of the figure suggests these Homo sapiens genes: TANC1, BCAT1, A4GNT, CLDN4, CKAP2, PTCHD4, PRKCH, IFNG
